RNF213: pathway-derived functional interactions
Reactome functional interaction network. Organism: Homo sapiens.

- RNF213 acts on [catalysis, same complex, shared input] UBE2A.
- RNF213 acts on and is acted on by [catalysis, same complex, shared input] RPS27A, UBA52, UBB, UBC.
- RNF213 acts on and is acted on by [catalysis, shared input] BTRC, CCNF, CUL1, DTX3L, FBXL12, FBXL13, FBXL14, FBXL15, FBXL16, FBXL18, FBXL19, FBXL20, FBXL21P, FBXL22, FBXL3, FBXL4, FBXL5, FBXL7, FBXL8, FBXO10, FBXO11, FBXO15, FBXO17, FBXO2, FBXO21, FBXO22, FBXO27, FBXO30, FBXO31, FBXO32, FBXO4, FBXO40, FBXO41, FBXO44, FBXO6, FBXO7, FBXO9, FBXW10, FBXW11, FBXW12, FBXW2, FBXW4, FBXW5, FBXW7, FBXW8, FBXW9, HECTD2, HERC5, HERC6, HUWE1, LMO7, LONRF1, MIB2, MYLIP, NEDD4L, RBBP6, RBCK1, RBX1, RLIM, RNF114, RNF115, RNF144B, RNF19A, RNF19B, RNF217, SIAH1, SIAH2, SKP1, SKP2, SMURF2, SPSB1, TRIM21, TRIM36, TRIM69, TRIP12, UBR2, UNKL, WSB1, ZNRF1, ZNRF2.